Cyclohex-2-enone (cpd01596) in ModelSEED biochemistry

formula C6H8O, charge 0, mass 96.0; SMILES O=C1C=CCCC1; InChIKey FWFSEYBSWVRWGL-UHFFFAOYSA-N

Synonyms: 1-cyclohexen-3-one; 2-Cyclohexen-1-one; 2-cyclohexen-1-one; 2-cyclohexenone; 3-oxocyclohexene; cyclohex-2-en-1-one; cyclohexen-3-one

KEGG C02395; MetaCyc CPD-282; ChEBI 15977

Formed in:
- Cyclohexanone + A <=> Cyclohex-2-enone + AH2 (rxn06137, EC 1.3.99.14)
- Cyclohexanone + Acceptor <=> Cyclohex-2-enone + Donor-H2 (rxn19334, EC 1.3.99.14)
- Cyclohexanone + Sulfur-Acceptors <=> 2 H+ + Cyclohex-2-enone + Donor-H2 (rxn49431)